Organism: Arabidopsis thaliana
Source: PlantGSEA

Genes (37):
- AT1G15260 (LOW protein: ATP-dependent RNA helicase-like protein)
- AT4G01410 (Late embryogenesis abundant (LEA) hydroxyproline-rich glycoprotein family)
- QQS (qua-quine starch)
- HIS1-3 (histone H1-3)
- AT3G51410 (hypothetical protein (DUF241))
- PIL5 (phytochrome interacting factor 3-like 5)
- GRF7 (growth-regulating factor 7)
- AT5G01870 (Bifunctional inhibitor/lipid-transfer protein/seed storage 2S albumin superfamily protein)
- CYS2 (PHYTOCYSTATIN 2)
- XTH19 (xyloglucan endotransglucosylase/hydrolase 19)
- GA3OX1 (gibberellin 3-oxidase 1)
- AT1G27990 (uncharacterized protein)
- GASA2 (GAST1 protein homolog 2)
- HB-2 (homeobox protein 2)
- CYP96A12 (cytochrome P450, family 96, subfamily A, polypeptide 12)
- PIF3 (phytochrome interacting factor 3)
- AT2G22900 (Galactosyl transferase GMA12/MNN10 family protein)
- LBD40 (LOB domain-containing protein 40)
- AT4G25260 (Plant invertase/pectin methylesterase inhibitor superfamily protein)
- AT2G34020 (Calcium-binding EF-hand family protein)
- AFP3 (ABI five binding protein 3)
- GASA6 (Gibberellin-regulated family protein)
- AT4G32460 (choice-of-anchor C domain protein, putative (Protein of unknown function, DUF642))
- EXPA9 (expansin A9)
- FHL (far-red-elongated hypocotyl1-like protein)
- AT5G45310 (coiled-coil protein)
- SOM (Zinc finger C-x8-C-x5-C-x3-H type family protein)
- AT1G29195 (phosphatidylinositol 4-phosphate 5-kinase MSS4-like protein)
- PIL2 (phytochrome interacting factor 3-like 2)
- GSTU22 (glutathione S-transferase TAU 22)
- AT2G28400 (senescence regulator (Protein of unknown function, DUF584))
- EXPA1 (expansin A1)
- sks17 (SKU5 similar 17)
- AT5G66590 (CAP (Cysteine-rich secretory proteins, Antigen 5, and Pathogenesis-related 1 protein) superfamily protein)
- CAB3 (chlorophyll A/B binding protein 3)
- AT1G75580 (SAUR-like auxin-responsive protein family)
- PIL6 (phytochrome interacting factor 3-like 6)

PIF-regulated genes in both seed and dark-grown seedlings. (Dataset 2 PubmedID:19920208)

Gene set: LEIVAR_PIF_SEED_DARK-GROWN-SEEDLING_DIFF
Light signals perceived by the phytochromes induce the transition from skotomorphogenic to photomorphogenic development (deetiolation) in dark-germinated seedlings. Evidence that a quadruple mutant (pifq) lacking four phytochrome-interacting bHLH transcription factors (PIF1, 3, 4, and 5) is constitutively photomorphogenic in darkness establishes that these factors sustain the skotomorphogenic state. Moreover, photoactivated phytochromes bind to and induce rapid degraDation of the PIFs, indicating that the photoreceptor reverses their constitutive activity upon light exposure, initiating photomorphogenesis. Here, to define the modes of transcriptional regulation and cellular development imposed by the PIFs, we performed expression profile and cytological analyses of pifq mutant and wild-type seedlings. Dark-grown mutant seedlings display cellular development that extensively phenocopies wild-type seedlings grown in light. Similarly, 80% of the gene expression changes elicited by the absence of the PIFs in dark-grown pifq seedlings are normally induced by prolonged light in wild-type seedlings. By comparing rapidly light-responsive genes in wild-type seedlings with those responding in darkness in the pifq mutant, we identified a subset, enriched in transcription factor¨Cencoding genes, that are potential primary targets of PIF transcriptional regulation. Collectively, these Data suggest that the transcriptional response elicited by light-induced PIF proteolysis is a major component of the mechanism by which the phytochromes pleiotropically regulate deetiolation and that at least some of the rapidly light-responsive genes may comprise a transcriptional network directly regulated by the PIF proteins
Authors: Liming Lai and Xijin Ge
Collection: Literature
